EGF domain-specific O-linked N-acetylglucosamine transferase (gene EOGT, UniProt Q5NDL2, HMDBP11731, locus 3p14.1); also called Extracellular O-linked N-acetylglucosamine transferase

Organism: Homo sapiens
EC: 2.4.1.255
Specific function: Catalyzes the transfer of a single N-acetylglucosamine from UDP-GlcNAc to a serine or threonine residue in extracellular proteins resulting in their modification with a beta-linked N-acetylglucosamine (O-GlcNAc). Specifically glycosylates the Thr residue located between the fifth and sixth conserved cysteines of folded EGF-like domains (By similarity).

Reactions:
Uridine diphosphate-N-acetylglucosamine + [protein]-L-serine = Uridine 5'-diphosphate + [protein]-3-O-(N-acetyl-D-glucosaminyl)-L-serine (experimental data)
Uridine diphosphate-N-acetylglucosamine + [protein]-L-threonine = Uridine 5'-diphosphate + [protein]-3-O-(N-acetyl-D-glucosaminyl)-L-threonine (experimental data)

Associated metabolites:
Uridine diphosphate-N-acetylglucosamine; Uridine 5'-diphosphate

Gene Ontology:
Biological process: protein O-linked glycosylation
Cellular component: endoplasmic reticulum lumen
Molecular function: protein N-acetylglucosaminyltransferase activity